a 2'-deoxycytidine in DNA + S-adenosyl-L-methionine + ATP + H2O = a 5-methyl-2'-deoxycytidine in DNA + S-adenosyl-L-homocysteine + ADP + phosphate + 2 H(+)
Rhea reaction RHEA:68984

Left side:
- a 2'-deoxycytidine in DNA: GENERIC:11369; reactive part dCMP residue (CHEBI:85452)
- S-adenosyl-L-methionine [S-adenosyl-L-methionine zwitterion]: CHEBI:59789; formula C15H23N6O5S, charge 1; SMILES C[S+](CC[C@H]([NH3+])C(=O)[O-])C[C@H]1O[C@@H](n2cnc3c(N)ncnc32)[C@H](O)[C@@H]1O
- ATP [ATP(4−)]: CHEBI:30616; formula C10H12N5O13P3, charge -4; SMILES Nc1ncnc2c1ncn2[C@@H]1O[C@H](COP(=O)([O-])OP(=O)([O-])OP(=O)([O-])[O-])[C@@H](O)[C@H]1O
- H2O [water]: CHEBI:15377; formula H2O, charge 0; SMILES O
Right side:
- a 5-methyl-2'-deoxycytidine in DNA: GENERIC:11370; reactive part 5-methyl dCMP residue (CHEBI:85454)
- S-adenosyl-L-homocysteine [S-adenosyl-L-homocysteine zwitterion]: CHEBI:57856; formula C14H20N6O5S, charge 0; SMILES Nc1ncnc2c1ncn2[C@@H]1O[C@H](CSCC[C@H]([NH3+])C(=O)[O-])[C@@H](O)[C@H]1O
- ADP [ADP(3−)]: CHEBI:456216; formula C10H12N5O10P2, charge -3; SMILES Nc1ncnc2c1ncn2[C@@H]1O[C@H](COP(=O)([O-])OP(=O)([O-])[O-])[C@@H](O)[C@H]1O
- phosphate [hydrogenphosphate]: CHEBI:43474; formula HO4P, charge -2; SMILES O=P([O-])([O-])O
- 2 x H(+) [hydron]: CHEBI:15378; formula H, charge 1; SMILES [H+]
Reaction SMILES (left to right): *O[C@H]1C[C@H](N2C=CC(N)=NC2=O)O[C@@H]1COP(*)(=O)[O-].C[S+](CC[C@H]([NH3+])C(=O)[O-])C[C@H]1O[C@@H](N2C=NC3=C2N=CN=C3N)[C@H](O)[C@@H]1O.NC1=NC=NC2=C1N=CN2[C@@H]1O[C@H](COP(=O)([O-])OP(=O)([O-])OP(=O)([O-])[O-])[C@@H](O)[C@H]1O.[H]O[H]>>*O[C@H]1C[C@H](N2C=C(C)C(N)=NC2=O)O[C@@H]1COP(*)(=O)[O-].NC1=NC=NC2=C1N=CN2[C@@H]1O[C@H](CSCC[C@H]([NH3+])C(=O)[O-])[C@@H](O)[C@H]1O.NC1=NC=NC2=C1N=CN2[C@@H]1O[C@H](COP(=O)([O-])OP(=O)([O-])[O-])[C@@H](O)[C@H]1O.O=P([O-])([O-])O.[H+].[H+]
Status: approved, chemically balanced.
Gene Ontology function: GO:0120328 ATP-dependent DNA (cytosine-5-)-methyltransferase activity

Enzymes curated in Swiss-Prot (2 proteins, 2 organisms):
- Cryptococcus neoformans (strain H99 / ATCC 208821 / CBS 10515 / FGSC 9487) (Cryptococcus neoformans var. grubii serotype A): DMT5, DNA (cytosine-5-)-methyltransferase DMT5 (J9VI03; physiological direction left-to-right; experimental; PMID:31955845, PMID:32437639)
- Verticillium dahliae (strain VdLs.17 / ATCC MYA-4575 / FGSC 10137) (Verticillium wilt): DMT5, DNA (cytosine-5-)-methyltransferase DMT5 (G2WR64; physiological direction left-to-right; by similarity)

Literature: PMID:31955845, PMID:32437639
